Tubulysin E
KEGG compound C15705

Properties
  Formula: C42H63N5O9S
  Exact mass: 813.4347
  Mol weight: 814.04
  Sequence: 0 Pip  1 Ile  2 Val  3 Mao  4 Cys  5 Phe  6 Mtn
  Type: PKNRP
  Organism: Angiococcus disciformis
  Gene: 0 TubB [UP:Q5ZPB0]; 1-2 TubC [UP:Q5ZPA9]; 3-4 TubD [UP:Q5ZPA8]; 5 TubE [UP:Q5ZPA7]; 6 TubF [UP:Q5ZPA6]

Comment
  0 Pip is modified by N-methyl. (i.e. N-Methyl-L-pipecolic acid)

Cross-references
  PubChem: 47205031
  ChEBI: 80037
  KNApSAcK: C00015656
  NIKKAJI: J1.435.031D
